Trophozoite

Organism: Plasmodium falciparum 3D7
Source: Malaria Parasite Metabolic Pathways (MPMP)

Proteins in the map:
- PF3D7_0603400: trophozoite exported protein 1

Category: Morphology and Pathology > Morphological development of blood forms
